Reaction: 2 S-adenosyl-L-homocysteine + 2 H(+) + anhydrotetracycline = 2 S-adenosyl-L-methionine + 4-amino-4-dedimethylamino-anhydrotetracycline
Mass and charge balanced.
Compounds:
- S-adenosyl-L-homocysteine (MNXM1102167; chebi:57856), C14H20N6O5S, charge 0, SMILES NC1=NC=NC2=C1N=CN2[C@@H]1O[C@H](CSCC[C@H]([NH3+])C(=O)[O-])[C@@H](O)[C@H]1O
- H(+) (MNXM1; mnx:PROTON), H, charge 1, SMILES [H+]
- anhydrotetracycline (MNXM3914; chebi:58032), C22H22N2O7, charge 0, SMILES CC1=C2C[C@H]3[C@H]([NH+](C)C)C([O-])=C(C(N)=O)C(=O)[C@@]3(O)C(=O)C2=C(O)C2=C(O)C=CC=C12
- S-adenosyl-L-methionine (MNXM1363767; chebi:59789), C15H23N6O5S, charge 1, SMILES C[S+](CC[C@H]([NH3+])C(=O)[O-])C[C@H]1O[C@@H](N2C=NC3=C2N=CN=C3N)[C@H](O)[C@@H]1O
- 4-amino-4-dedimethylamino-anhydrotetracycline (MNXM735051; chebi:133697), C20H18N2O7, charge 0, SMILES CC1=C2C[C@H]3[C@H]([NH3+])C([O-])=C(C(N)=O)C(=O)[C@@]3(O)C(=O)C2=C(O)C2=C(O)C=CC=C12

The same reaction in each source database:
- KEGG: 4-Amino-anhydrotetracycline + 2 S-Adenosyl-L-methionine <=> Anhydrotetracycline + 2 S-Adenosyl-L-homocysteine
- ModelSEED: 2 S-Adenosyl-L-methionine + 4-Dedimethyl-6-dehydro-anhydrotetracycline = 2 S-Adenosyl-homocysteine + 2 H+ + Anhydrotetracycline

Names: S-adenosyl-L-methionine:4-amino-anhydrotetracycline N-methyltransferase; R09191; 4-amino-anhydrotetracycline N(4)-methyltransferase
EC numbers: 2.1.1.-; 2.1.1.335 (4-amino-anhydrotetracycline N(4)-methyltransferase)
Source identifiers: KEGG R09191, ModelSEED rxn16053
MetaNetX MNXR139673
